A KEGG ortholog group

## Pathways
MAPK signaling pathway (map04010)
Ras signaling pathway (map04014)
Rap1 signaling pathway (map04015)
Calcium signaling pathway (map04020)
PI3K-Akt signaling pathway (map04151)
Regulation of actin cytoskeleton (map04810)
Pathways in cancer (map05200)
Melanoma (map05218)
Breast cancer (map05224)
Gastric cancer (map05226)

## Functional classification
KEGG Orthology (KO) > Brite Hierarchies > Protein families: signaling and cellular processes > Cytokines and neuropeptides
KEGG Orthology (KO) > Brite Hierarchies > Protein families: signaling and cellular processes > Glycosaminoglycan binding proteins
Cytokines and neuropeptides > Cytokines > Growth factors (RTK binding)
Glycosaminoglycan binding proteins > Heparan sulfate / Heparin > Growth factors/receptors

The ortholog described above: fibroblast growth factor 19
KEGG ortholog K22603
Symbol: FGF19

## Genes in model organisms
Homo sapiens (human): FGF19
Mus musculus (house mouse): Fgf15
Rattus norvegicus (rat): Fgf19
Danio rerio (zebrafish): fgf19

## Cross-references
GO: 0005104

## References
Nishimura T et al. Structure and expression of a novel human FGF, FGF-19, expressed in the fetal brain. Biochim Biophys Acta 1444:148-51 (1999) PMID:9931477
